Pathway figure: Mitochondria in Early Forebrain Development: From Neurulation to Mid-Corticogenesis
Paper: Mitochondria in Early Forebrain Development: From Neurulation to Mid-Corticogenesis. Ryann M. Fame, et al. Front Cell Dev Biol. 2021;9:780207. PMC8650308, F2

Caption: Major glucose metabolic pathways. Mitochondria participate in utilization of glucose through the citric acid (TCA) cycle that can then proceed to anabolic pathways using TCA intermediates, or proceed to oxidative phosphorylation through the electron transport chain (ETC) to generate large quantities of energy in the form of ATP. Glucose can be metabolized outside of mitochondria to contribute to glycolysis and the pentose phosphate pathway (PPP).
